Phosphatidylethanolamine-binding protein
Organism: Homo sapiens
Source: UniProt family, family

Members (3):
MRPL38, PEBP1, PEBP4